Cd55 (MGI:MGI:104850)
GO-CAM causal activity model. Organism: Mus musculus.

Annotated activities:
- Cd55 acts causally upstream of or within regulation of complement activation, classical pathway [PMID 9892684]
- Cd55 acts causally upstream of or within regulation of complement activation [PMID 25284781]
- Cd55 acts causally upstream of or within regulation of complement-dependent cytotoxicity [PMID 25284781]
Other statements:
- Cd55 (located in external side of plasma membrane (part of erythrocyte)) [PMID 18947875]